PDCD1LG2 (Homo sapiens): relations recorded in Comparative Toxicogenomics Database
Pathway Commons computed the links between genes from records about chemicals. Many just mean that two genes share a chemical or a treatment in the cited papers.

PDCD1LG2 has its expression controlled by IL4; TGFB1 [PMID 30165855]; TNF; TP53 [PMID 15016801].
PDCD1LG2 is affected by 17beta-estradiol [PMID 30165855]; 2-palmitoylglycerol [PMID 37199045]; 4,4'-sulfonyldiphenol [PMID 31601247]; 5-fluorouracil; all-trans-retinoic acid [PMID 33167477]; aripiprazole [PMID 31476115]; bis(2-ethylhexyl) phthalate [PMID 31163220]; bisphenol A [PMID 25181051, 29275510, 31601247]; carboplatin [PMID 21765211]; cisplatin [PMID 21765211]; cobalt dichloride [PMID 19320972]; dimethylarsinous acid [PMID 23876855]; doxorubicin [PMID 29803840]; fulvestrant [PMID 31601247]; lipopolysaccharide; methylarsonous acid [PMID 25177542]; oxaliplatin [PMID 21765211]; ozone [PMID 31476115]; protein kinase inhibitor [PMID 28003376]; sodium arsenite [PMID 34032870].